Type: protein
Organism: Homo sapiens

Targets:
- [this protein] up-regulates the activity of Cullin 1-RBX1-Skp1 (complex) by binding. PMID 28743755
- [this protein] destabilizes LAMP2 by binding. PMID 28743755

Regulator: FBXO27
Identifier: Q8NI29
Protein name: F-box only protein 27